Ganglioside Ac-O-9-GD1a(d20:0)

SwissLipids class SLM:000758396.
Synonyms: alpha-N-acetyl-9-O-acetylneuraminosyl-(2->3)-beta-D-galactosyl-(1->3)-N-acetyl-beta-D-galactosaminyl-(1->4)-[N-acetyl-alpha-neuraminosyl-(2->3)]-beta-D-galactosyl-(1->4)-beta-D-glucosyl-(1<->1')-ceramide(d20:0)(2-)
Parent class: alpha-N-acetyl-9-O-acetylneuraminosyl-(2->3)-beta-D-galactosyl-(1->3)-N-acetyl-beta-D-galactosaminyl-(1->4)-[N-acetyl-alpha-neuraminosyl-(2->3)]-beta-D-galactosyl-(1->4)-beta-D-glucosyl-(11')-ceramide(2-)
Formula: C71H119N4O40R
SMILES: [C@@]1(O[C@H]2[C@H]([C@H](O[C@H]([C@@H]2O)O[C@@H]3[C@H](O[C@@H](OC[C@@H]([C@@H](CCCCCCCCCCCCCCCCC)O)NC(=O)*)[C@@H]([C@H]3O)O)CO)CO)O[C@H]4[C@@H]([C@H]([C@@H](O)[C@H](O4)CO)O[C@@H]5O[C@@H]([C@@H]([C@@H]([C@H]5O)O[C@]6(O[C@]([C@@H]([C@H](C6)O)NC(C)=O)([C@@H]([C@@H](COC(C)=O)O)O)[H])C([O-])=O)O)CO)NC(C)=O)(O[C@]([C@H](NC(=O)C)[C@H](C1)O)([C@@H]([C@H](O)CO)O)[H])C([O-])=O
ChEBI: CHEBI:142215
Lipid structures in the class: 85